Tretinoin (part 3 of 10)
Mus musculus, Comparative Toxicogenomics Database, MeSH D014212

- [bisphenol S co-treated with Tretinoin] results in decreased expression of CLDN4 mRNA (PMID 30951980)
- [mono-(2-ethylhexyl)phthalate co-treated with Tretinoin] results in decreased expression of CLDN4 mRNA (PMID 36189433)
- [bisphenol A co-treated with Tretinoin] results in decreased expression of CLDN6 mRNA (PMID 30951980)
- [bisphenol F co-treated with Tretinoin] results in decreased expression of CLDN6 mRNA (PMID 30951980)
- [bisphenol S co-treated with Tretinoin] results in decreased expression of CLDN6 mRNA (PMID 30951980)
- [mono-(2-ethylhexyl)phthalate co-treated with Tretinoin] results in increased expression of CLDN7 mRNA (PMID 36189433)
- [mono-(2-ethylhexyl)phthalate co-treated with Tretinoin] results in decreased expression of CLEC18A mRNA (PMID 36189433)
- [mono-(2-ethylhexyl)phthalate co-treated with Tretinoin] results in decreased expression of CLEC4A1 mRNA (PMID 36189433)
- [mono-(2-ethylhexyl)phthalate co-treated with Tretinoin] results in increased expression of CLEC7A mRNA (PMID 36189433)
- [mono-(2-ethylhexyl)phthalate co-treated with Tretinoin] results in increased expression of CLIC6 mRNA (PMID 36189433)
- [bisphenol A co-treated with Tretinoin] results in decreased expression of CLU mRNA (PMID 30951980)
- [bisphenol F co-treated with Tretinoin] results in decreased expression of CLU mRNA (PMID 30951980)
- [bisphenol S co-treated with Tretinoin] results in decreased expression of CLU mRNA (PMID 30951980)
- [mono-(2-ethylhexyl)phthalate co-treated with Tretinoin] results in increased expression of CLVS1 mRNA (PMID 36189433)
- [bisphenol F co-treated with Tretinoin] results in decreased expression of CMTM3 mRNA (PMID 30951980)
- [bisphenol A co-treated with Tretinoin] results in decreased expression of CMTM7 mRNA (PMID 30951980)
- [bisphenol S co-treated with Tretinoin] results in decreased expression of CMTM7 mRNA (PMID 30951980)
- [mono-(2-ethylhexyl)phthalate co-treated with Tretinoin] results in decreased expression of CNKSR1 mRNA (PMID 36189433)
- [bisphenol A co-treated with Tretinoin] results in increased expression of CNMD mRNA (PMID 30951980)
- [mono-(2-ethylhexyl)phthalate co-treated with Tretinoin] results in decreased expression of CNMD mRNA (PMID 36189433)
- [bisphenol A co-treated with Tretinoin] results in decreased expression of CNN1 mRNA (PMID 30951980)
- [bisphenol F co-treated with Tretinoin] results in decreased expression of CNN1 mRNA (PMID 30951980)
- [bisphenol F co-treated with Tretinoin] results in decreased expression of CNN2 mRNA (PMID 30951980)
- [mono-(2-ethylhexyl)phthalate co-treated with Tretinoin] results in increased expression of CNP mRNA (PMID 36189433)
- [mono-(2-ethylhexyl)phthalate co-treated with Tretinoin] results in increased expression of CNPY1 mRNA (PMID 36189433)
- [mono-(2-ethylhexyl)phthalate co-treated with Tretinoin] results in decreased expression of CNTN2 mRNA (PMID 36189433)
- [mono-(2-ethylhexyl)phthalate co-treated with Tretinoin] results in decreased expression of CNTNAP5A mRNA (PMID 36189433)
- Cycloheximide inhibits the reaction [Tretinoin results in increased expression of COL10A1 mRNA] (PMID 16350840)
- [Tretinoin binds to RXRB protein] which binds to COL11A2 enhancer (PMID 15206905)
- [bisphenol A co-treated with Tretinoin] results in decreased expression of COL12A1 mRNA (PMID 30951980)
- [bisphenol F co-treated with Tretinoin] results in decreased expression of COL12A1 mRNA (PMID 30951980)
- [bisphenol S co-treated with Tretinoin] results in decreased expression of COL12A1 mRNA (PMID 30951980)
- [bisphenol F co-treated with Tretinoin] results in decreased expression of COL16A1 mRNA (PMID 30951980)
- [bisphenol A co-treated with Tretinoin] results in decreased expression of COL1A1 mRNA (PMID 30951980)
- [bisphenol F co-treated with Tretinoin] results in decreased expression of COL1A1 mRNA (PMID 30951980)
- [bisphenol S co-treated with Tretinoin] results in decreased expression of COL1A1 mRNA (PMID 30951980)
- [bisphenol A co-treated with Tretinoin] results in decreased expression of COL1A2 mRNA (PMID 30951980)
- [bisphenol F co-treated with Tretinoin] results in decreased expression of COL1A2 mRNA (PMID 30951980)
- Tretinoin inhibits the reaction [Acetaldehyde results in increased expression of COL1A2 mRNA] (PMID 10729205)
- Tretinoin inhibits the reaction [Carbon Tetrachloride results in increased expression of COL1A2 mRNA] (PMID 17011172)
- [bisphenol F co-treated with Tretinoin] results in decreased expression of COL2A1 mRNA (PMID 30951980)
- [bisphenol S co-treated with Tretinoin] results in decreased expression of COL2A1 mRNA (PMID 30951980)
- [bisphenol F co-treated with Tretinoin] results in decreased expression of COL3A1 mRNA (PMID 30951980)
- [bisphenol S co-treated with Tretinoin] results in decreased expression of COL3A1 mRNA (PMID 30951980)
- [bisphenol F co-treated with Tretinoin] results in decreased expression of COL4A1 mRNA (PMID 30951980)
- [bisphenol F co-treated with Tretinoin] results in decreased expression of COL4A2 mRNA (PMID 30951980)
- [mono-(2-ethylhexyl)phthalate co-treated with Tretinoin] results in increased expression of COL4A3 mRNA (PMID 36189433)
- [mono-(2-ethylhexyl)phthalate co-treated with Tretinoin] results in increased expression of COL4A4 mRNA (PMID 36189433)
- [mono-(2-ethylhexyl)phthalate co-treated with Tretinoin] results in decreased expression of COL4A6 mRNA (PMID 36189433)
- [bisphenol A co-treated with Tretinoin] results in decreased expression of COL5A1 mRNA (PMID 30951980)
- [bisphenol F co-treated with Tretinoin] results in decreased expression of COL5A1 mRNA (PMID 30951980)
- [bisphenol S co-treated with Tretinoin] results in decreased expression of COL5A1 mRNA (PMID 30951980)
- [bisphenol F co-treated with Tretinoin] results in decreased expression of COL5A2 mRNA (PMID 30951980)
- [bisphenol F co-treated with Tretinoin] results in decreased expression of COL5A3 mRNA (PMID 30951980)
- [bisphenol F co-treated with Tretinoin] results in decreased expression of COL6A1 mRNA (PMID 30951980)
- [bisphenol F co-treated with Tretinoin] results in decreased expression of COL6A2 mRNA (PMID 30951980)
- [bisphenol F co-treated with Tretinoin] results in decreased expression of COL6A3 mRNA (PMID 30951980)
- [bisphenol S co-treated with Tretinoin] results in decreased expression of COL6A3 mRNA (PMID 30951980)
- [bisphenol S co-treated with Tretinoin] results in decreased expression of COL6A6 mRNA (PMID 30951980)
- [bisphenol A co-treated with Tretinoin] results in decreased expression of COL8A1 mRNA (PMID 30951980)
- [bisphenol F co-treated with Tretinoin] results in decreased expression of COL8A1 mRNA (PMID 30951980)
- [bisphenol S co-treated with Tretinoin] results in decreased expression of COL8A1 mRNA (PMID 30951980)
- [mono-(2-ethylhexyl)phthalate co-treated with Tretinoin] results in increased expression of COL8A1 mRNA (PMID 36189433)
- [mono-(2-ethylhexyl)phthalate co-treated with Tretinoin] results in decreased expression of COMP mRNA (PMID 36189433)
- [mono-(2-ethylhexyl)phthalate co-treated with Tretinoin] results in increased expression of CORO2A mRNA (PMID 36189433)
- [mono-(2-ethylhexyl)phthalate co-treated with Tretinoin] results in decreased expression of CORO6 mRNA (PMID 36189433)
- [mono-(2-ethylhexyl)phthalate co-treated with Tretinoin] results in increased expression of COX6A2 mRNA (PMID 36189433)
- [bisphenol A co-treated with Tretinoin] results in decreased expression of COX8A mRNA (PMID 30951980)
- [bisphenol F co-treated with Tretinoin] results in decreased expression of COX8A mRNA (PMID 30951980)
- [bisphenol S co-treated with Tretinoin] results in decreased expression of COX8A mRNA (PMID 30951980)
- [mono-(2-ethylhexyl)phthalate co-treated with Tretinoin] results in increased expression of CP mRNA (PMID 36189433)
- [bisphenol F co-treated with Tretinoin] results in decreased expression of CPZ mRNA (PMID 30951980)
- [mono-(2-ethylhexyl)phthalate co-treated with Tretinoin] results in increased expression of CRABP1 mRNA (PMID 36189433)
- MEG3 protein affects the reaction [Tretinoin results in increased expression of CRABP2 protein] (PMID 40024514)
- Tetrachlorodibenzodioxin inhibits the reaction [Tretinoin results in increased expression of CRABP2 mRNA] (PMID 7864861)
- [mono-(2-ethylhexyl)phthalate co-treated with Tretinoin] results in decreased expression of CRB1 mRNA (PMID 36189433)
- [bisphenol A co-treated with Tretinoin] results in decreased expression of CREB3L1 mRNA (PMID 30951980)
- [bisphenol F co-treated with Tretinoin] results in decreased expression of CREB3L1 mRNA (PMID 30951980)
- [bisphenol F co-treated with Tretinoin] results in decreased expression of CREB3L2 mRNA (PMID 30951980)
- Tretinoin inhibits the reaction [CREBBP protein binds to RETN promoter] (PMID 15047602)
- [bisphenol F co-treated with Tretinoin] results in decreased expression of CRISPLD2 mRNA (PMID 30951980)
- [bisphenol S co-treated with Tretinoin] results in decreased expression of CRISPLD2 mRNA (PMID 30951980)
- [CRKL gene mutant form co-treated with TBX1 gene mutant form] affects the abundance of Tretinoin (PMID 16399080)
- [bisphenol F co-treated with Tretinoin] results in decreased expression of CRTAP mRNA (PMID 30951980)
- [bisphenol F co-treated with Tretinoin] results in decreased expression of CRYAB mRNA (PMID 30951980)
- [mono-(2-ethylhexyl)phthalate co-treated with Tretinoin] results in decreased expression of CRYBB1 mRNA (PMID 36189433)
- [mono-(2-ethylhexyl)phthalate co-treated with Tretinoin] results in decreased expression of CSMD3 mRNA (PMID 36189433)
- [mono-(2-ethylhexyl)phthalate co-treated with Tretinoin] results in decreased expression of CSPG4 mRNA (PMID 36189433)
- [bisphenol F co-treated with Tretinoin] results in decreased expression of CSRNP1 mRNA (PMID 30951980)
- [mono-(2-ethylhexyl)phthalate co-treated with Tretinoin] results in increased expression of CST11 mRNA (PMID 36189433)
- [mono-(2-ethylhexyl)phthalate co-treated with Tretinoin] results in increased expression of CST12 mRNA (PMID 36189433)
- [mono-(2-ethylhexyl)phthalate co-treated with Tretinoin] results in increased expression of CST9 mRNA (PMID 36189433)
- [mono-(2-ethylhexyl)phthalate co-treated with Tretinoin] results in increased expression of CSTDC1 mRNA (PMID 36189433)
- [mono-(2-ethylhexyl)phthalate co-treated with Tretinoin] results in increased expression of CTH mRNA (PMID 36189433)
- [Cholecalciferol co-treated with Tretinoin] affects the localization of CTNNB1 protein (PMID 17170073)
- Tretinoin inhibits the reaction [Cholecalciferol results in increased expression of CTNNB1 mRNA] (PMID 17170073)
- [mono-(2-ethylhexyl)phthalate co-treated with Tretinoin] results in decreased expression of CTRB1 mRNA (PMID 36189433)
- [mono-(2-ethylhexyl)phthalate co-treated with Tretinoin] results in decreased expression of CTSW mRNA (PMID 36189433)
- [bisphenol S co-treated with Tretinoin] results in decreased expression of CTXN1 mRNA (PMID 30951980)
- [bisphenol A co-treated with Tretinoin] results in decreased expression of CXCL12 mRNA (PMID 30951980)
- [mono-(2-ethylhexyl)phthalate co-treated with Tretinoin] results in increased expression of CYB5R2 mRNA (PMID 36189433)
- [bisphenol A co-treated with Tretinoin] results in decreased expression of CYBA mRNA (PMID 30951980)
- [bisphenol F co-treated with Tretinoin] results in decreased expression of CYBA mRNA (PMID 30951980)
- [bisphenol S co-treated with Tretinoin] results in decreased expression of CYBA mRNA (PMID 30951980)
- [mono-(2-ethylhexyl)phthalate co-treated with Tretinoin] results in increased expression of CYCT mRNA (PMID 36189433)
- [NR5A1 protein co-treated with 20-hydroxycholesterol co-treated with Tretinoin co-treated with 8-Bromo Cyclic Adenosine Monophosphate] results in increased expression of CYP11A1 mRNA (PMID 21610156)
- Tretinoin inhibits the reaction [[FSHB protein co-treated with LHB protein co-treated with Testosterone] results in increased expression of CYP17A1 mRNA] (PMID 22285649)
- [bisphenol A co-treated with Tretinoin] results in decreased expression of CYP1B1 mRNA (PMID 30951980)
- [bisphenol F co-treated with Tretinoin] results in decreased expression of CYP1B1 mRNA (PMID 30951980)
- [bisphenol S co-treated with Tretinoin] results in decreased expression of CYP1B1 mRNA (PMID 30951980)
- Anisomycin inhibits the reaction [Tretinoin results in increased expression of CYP26A1 mRNA] (PMID 16038797)
- Arsenic Trioxide inhibits the reaction [Tretinoin results in increased expression of CYP26A1 mRNA] (PMID 15688020)
- CYP26A1 protein affects the degradation of Tretinoin (PMID 16688765)
- CYP26A1 protein inhibits the reaction [Tretinoin results in decreased expression of FGF8 mRNA] (PMID 12588859)
- CYP26A1 protein inhibits the reaction [Tretinoin results in decreased expression of WNT3A mRNA] (PMID 12588859)
- CYP26A1 protein results in decreased susceptibility to Tretinoin (PMID 12588859)
- CYP26A1 protein results in increased degradation of Tretinoin (PMID 12588859)
- CYP26A1 protein results in increased metabolism of Tretinoin (PMID 19010342)
- [DHRS3 gene mutant form results in increased abundance of Tretinoin] which results in increased expression of CYP26A1 mRNA (PMID 24005908)
- [mono-(2-ethylhexyl)phthalate co-treated with Tretinoin] results in increased expression of CYP26A1 mRNA (PMID 36189433)
- RARA protein affects the reaction [Tretinoin affects the expression of CYP26A1 mRNA] (PMID 16261163)
- Tretinoin promotes the reaction [[RARG protein binds to RXRA protein] which binds to CYP26A1 promoter] (PMID 16053444)
- [mono-(2-ethylhexyl)phthalate co-treated with Tretinoin] results in increased expression of CYP26B1 mRNA (PMID 36189433)
- [mono-(2-ethylhexyl)phthalate co-treated with Tretinoin] results in increased expression of CYP26C1 mRNA (PMID 36189433)
- CYP2C39 protein results in increased hydroxylation of Tretinoin (PMID 14623888)
- [mono-(2-ethylhexyl)phthalate co-treated with Tretinoin] results in increased expression of CYP2D22 mRNA (PMID 36189433)
- [mono-(2-ethylhexyl)phthalate co-treated with Tretinoin] results in decreased expression of CYP2F2 mRNA (PMID 36189433)
- [bisphenol F co-treated with Tretinoin] results in decreased expression of CYP4F16 mRNA (PMID 30951980)
- [bisphenol S co-treated with Tretinoin] results in decreased expression of CYP4F16 mRNA (PMID 30951980)
- [mono-(2-ethylhexyl)phthalate co-treated with Tretinoin] results in decreased expression of CYP4X1 mRNA (PMID 36189433)
- [mono-(2-ethylhexyl)phthalate co-treated with Tretinoin] results in increased expression of CYP7B1 mRNA (PMID 36189433)
- [mono-(2-ethylhexyl)phthalate co-treated with Tretinoin] results in increased expression of CYTIP mRNA (PMID 36189433)
- [bisphenol A co-treated with Tretinoin] results in decreased expression of DAB2 mRNA (PMID 30951980)
- [bisphenol F co-treated with Tretinoin] results in decreased expression of DAB2 mRNA (PMID 30951980)
- [bisphenol S co-treated with Tretinoin] results in decreased expression of DAB2 mRNA (PMID 30951980)
- [mono-(2-ethylhexyl)phthalate co-treated with Tretinoin] results in increased expression of DACT2 mRNA (PMID 36189433)
- [bisphenol A co-treated with Tretinoin] results in decreased expression of DAD1 mRNA (PMID 30951980)
- [bisphenol F co-treated with Tretinoin] results in decreased expression of DAD1 mRNA (PMID 30951980)
- [bisphenol S co-treated with Tretinoin] results in decreased expression of DAD1 mRNA (PMID 30951980)
- [bisphenol F co-treated with Tretinoin] results in decreased expression of DAZL mRNA (PMID 30951980)
- [bisphenol S co-treated with Tretinoin] results in decreased expression of DAZL mRNA (PMID 30951980)
- [mono-(2-ethylhexyl)phthalate co-treated with Tretinoin] results in decreased expression of DBH mRNA (PMID 36189433)
- [mono-(2-ethylhexyl)phthalate co-treated with Tretinoin] results in decreased expression of DCDC2A mRNA (PMID 36189433)
- [mono-(2-ethylhexyl)phthalate co-treated with Tretinoin] results in increased expression of DCLK3 mRNA (PMID 36189433)
- [bisphenol A co-treated with Tretinoin] results in decreased expression of DCN mRNA (PMID 30951980)
- [bisphenol F co-treated with Tretinoin] results in decreased expression of DCN mRNA (PMID 30951980)
- [bisphenol S co-treated with Tretinoin] results in decreased expression of DCN mRNA (PMID 30951980)
- [mono-(2-ethylhexyl)phthalate co-treated with Tretinoin] results in increased expression of DCN mRNA (PMID 36189433)
- [mono-(2-ethylhexyl)phthalate co-treated with Tretinoin] results in increased expression of DCT mRNA (PMID 36189433)
- 2,4,5,2',4',5'-hexachlorobiphenyl promotes the reaction [Tretinoin results in increased expression of DCX protein] (PMID 34627992)
- 3,3'-dichlorobiphenyl promotes the reaction [Tretinoin results in increased expression of DCX protein] (PMID 34627992)
- [mono-(2-ethylhexyl)phthalate co-treated with Tretinoin] results in increased expression of DCX mRNA (PMID 36189433)
- [bisphenol S co-treated with Tretinoin] results in decreased expression of DCXR mRNA (PMID 30951980)
- [mono-(2-ethylhexyl)phthalate co-treated with Tretinoin] results in increased expression of DDAH1 mRNA (PMID 36189433)
- Tretinoin promotes the reaction [Tunicamycin results in increased expression of DDIT3 mRNA] (PMID 10542372)
- [bisphenol A co-treated with Tretinoin] results in decreased expression of DDR2 mRNA (PMID 30951980)
- [bisphenol F co-treated with Tretinoin] results in decreased expression of DDR2 mRNA (PMID 30951980)
- [bisphenol S co-treated with Tretinoin] results in decreased expression of DDR2 mRNA (PMID 30951980)
- [mono-(2-ethylhexyl)phthalate co-treated with Tretinoin] results in decreased expression of DEFB42 mRNA (PMID 36189433)
- [bisphenol F co-treated with Tretinoin] results in decreased expression of DGKB mRNA (PMID 30951980)
- DHRS3 gene mutant form results in increased abundance of Tretinoin (PMID 24005908)
- [DHRS3 gene mutant form results in increased abundance of Tretinoin] which results in decreased expression of HOXA13 mRNA (PMID 24005908)
- [DHRS3 gene mutant form results in increased abundance of Tretinoin] which results in decreased expression of HOXD13 mRNA (PMID 24005908)
- [DHRS3 gene mutant form results in increased abundance of Tretinoin] which results in decreased expression of RDH10 mRNA (PMID 24005908)
- [DHRS3 gene mutant form results in increased abundance of Tretinoin] which results in increased expression of HOXA1 mRNA (PMID 24005908)
- [DHRS3 gene mutant form results in increased abundance of Tretinoin] which results in increased expression of RARB mRNA (PMID 24005908)
- [mono-(2-ethylhexyl)phthalate co-treated with Tretinoin] results in increased expression of DHRS3 mRNA (PMID 36189433)
- [mono-(2-ethylhexyl)phthalate co-treated with Tretinoin] results in increased expression of DIRAS2 mRNA (PMID 36189433)
- DKK1 protein promotes the reaction [Tretinoin results in increased expression of DLX2 protein] (PMID 17064353)
- DKK1 protein promotes the reaction [Tretinoin results in increased expression of TUBB3 protein] (PMID 17064353)
- [mono-(2-ethylhexyl)phthalate co-treated with Tretinoin] results in increased expression of DLGAP2 mRNA (PMID 36189433)
- [mono-(2-ethylhexyl)phthalate co-treated with Tretinoin] results in decreased expression of DLGAP3 mRNA (PMID 36189433)
- [bisphenol F co-treated with Tretinoin] results in decreased expression of DLK1 mRNA (PMID 30951980)
- [mono-(2-ethylhexyl)phthalate co-treated with Tretinoin] results in increased expression of DLK2 mRNA (PMID 36189433)
- AGN 193109 inhibits the reaction [Tretinoin results in increased expression of DMC1 mRNA] (PMID 16574651)
- [bisphenol A co-treated with Tretinoin] results in decreased expression of DMRTC1C2 mRNA (PMID 30951980)
- [bisphenol F co-treated with Tretinoin] results in decreased expression of DMRTC1C2 mRNA (PMID 30951980)
- [bisphenol S co-treated with Tretinoin] results in decreased expression of DMRTC1C2 mRNA (PMID 30951980)
- [mono-(2-ethylhexyl)phthalate co-treated with Tretinoin] results in decreased expression of DNAH5 mRNA (PMID 36189433)
- [mono-(2-ethylhexyl)phthalate co-treated with Tretinoin] results in decreased expression of DNAH9 mRNA (PMID 36189433)
- [mono-(2-ethylhexyl)phthalate co-treated with Tretinoin] results in decreased expression of DNAI1 mRNA (PMID 36189433)
- [mono-(2-ethylhexyl)phthalate co-treated with Tretinoin] results in increased expression of DNAJC5G mRNA (PMID 36189433)
- [mono-(2-ethylhexyl)phthalate co-treated with Tretinoin] results in decreased expression of DNER mRNA (PMID 36189433)
- [mono-(2-ethylhexyl)phthalate co-treated with Tretinoin] results in decreased expression of DNMT3L mRNA (PMID 36189433)
- [mono-(2-ethylhexyl)phthalate co-treated with Tretinoin] results in decreased expression of DOK5 mRNA (PMID 36189433)
- [bisphenol S co-treated with Tretinoin] results in decreased expression of DPH1 mRNA (PMID 30951980)
- [bisphenol A co-treated with Tretinoin] results in decreased expression of DPM3 mRNA (PMID 30951980)
- [bisphenol F co-treated with Tretinoin] results in decreased expression of DPM3 mRNA (PMID 30951980)
- [bisphenol S co-treated with Tretinoin] results in decreased expression of DPM3 mRNA (PMID 30951980)
- NR6A1 protein affects the reaction [Tretinoin results in decreased expression of DPPA3 mRNA] (PMID 16166633)
- [mono-(2-ethylhexyl)phthalate co-treated with Tretinoin] results in decreased expression of DPPA3-PS mRNA (PMID 36189433)
- [mono-(2-ethylhexyl)phthalate co-treated with Tretinoin] results in decreased expression of DPPA4 mRNA (PMID 36189433)
- [bisphenol S co-treated with Tretinoin] results in decreased expression of DPPA5A mRNA (PMID 30951980)
- [mono-(2-ethylhexyl)phthalate co-treated with Tretinoin] results in decreased expression of DPT mRNA (PMID 36189433)
- [mono-(2-ethylhexyl)phthalate co-treated with Tretinoin] results in decreased expression of DRC1 mRNA (PMID 36189433)
- [bisphenol F co-treated with Tretinoin] results in decreased expression of DSC2 mRNA (PMID 30951980)
- [bisphenol S co-treated with Tretinoin] results in decreased expression of DSCAML1 mRNA (PMID 30951980)
- [mono-(2-ethylhexyl)phthalate co-treated with Tretinoin] results in decreased expression of DSCAML1 mRNA (PMID 36189433)
- [bisphenol A co-treated with Tretinoin] results in decreased expression of DSG2 mRNA (PMID 30951980)
- [bisphenol F co-treated with Tretinoin] results in decreased expression of DSG2 mRNA (PMID 30951980)
- [bisphenol S co-treated with Tretinoin] results in decreased expression of DSG2 mRNA (PMID 30951980)
- [mono-(2-ethylhexyl)phthalate co-treated with Tretinoin] results in decreased expression of DST mRNA (PMID 36189433)
- [mono-(2-ethylhexyl)phthalate co-treated with Tretinoin] results in decreased expression of DUSP26 mRNA (PMID 36189433)
- [mono-(2-ethylhexyl)phthalate co-treated with Tretinoin] results in increased expression of DUSP5 mRNA (PMID 36189433)
- [bisphenol F co-treated with Tretinoin] results in increased expression of DUXBL1 mRNA (PMID 30951980)
- [bisphenol S co-treated with Tretinoin] results in increased expression of DUXBL1 mRNA (PMID 30951980)
- [mono-(2-ethylhexyl)phthalate co-treated with Tretinoin] results in decreased expression of DYNC1I1 mRNA (PMID 36189433)
- [mono-(2-ethylhexyl)phthalate co-treated with Tretinoin] results in decreased expression of EBF1 mRNA (PMID 36189433)
- [bisphenol S co-treated with Tretinoin] results in decreased expression of ECEL1 mRNA (PMID 30951980)
- [bisphenol F co-treated with Tretinoin] results in decreased expression of ECM1 mRNA (PMID 30951980)
- [mono-(2-ethylhexyl)phthalate co-treated with Tretinoin] results in increased expression of ECM1 mRNA (PMID 36189433)
- [mono-(2-ethylhexyl)phthalate co-treated with Tretinoin] results in decreased expression of EDN2 mRNA (PMID 36189433)
- [bisphenol A co-treated with Tretinoin] results in decreased expression of EDNRA mRNA (PMID 30951980)
- [mono-(2-ethylhexyl)phthalate co-treated with Tretinoin] results in decreased expression of EFCAB8 mRNA (PMID 36189433)
- [mono-(2-ethylhexyl)phthalate co-treated with Tretinoin] results in increased expression of EFCC1 mRNA (PMID 36189433)
- [mono-(2-ethylhexyl)phthalate co-treated with Tretinoin] results in decreased expression of EFEMP1 mRNA (PMID 36189433)
- Tretinoin promotes the reaction [Tetrachlorodibenzodioxin results in decreased expression of EGF protein] (PMID 2260090)
- [bisphenol A co-treated with Tretinoin] results in decreased expression of EGFL6 mRNA (PMID 30951980)
- [bisphenol F co-treated with Tretinoin] results in decreased expression of EGFL6 mRNA (PMID 30951980)
- [bisphenol F co-treated with Tretinoin] results in decreased expression of EGFR mRNA (PMID 30951980)
- HBEGF protein promotes the reaction [Tretinoin results in increased phosphorylation of EGFR protein] (PMID 16357442)
- [bisphenol F co-treated with Tretinoin] results in decreased expression of EGR1 mRNA (PMID 30951980)
- [bisphenol S co-treated with Tretinoin] results in decreased expression of EGR1 mRNA (PMID 30951980)
- [mono-(2-ethylhexyl)phthalate co-treated with Tretinoin] results in decreased expression of EGR1 mRNA (PMID 36189433)
- Tretinoin promotes the reaction [Arsenic Trioxide results in increased expression of EGR1 mRNA] (PMID 15688020)
- [mono-(2-ethylhexyl)phthalate co-treated with Tretinoin] results in decreased expression of EGR2 mRNA (PMID 36189433)
- [mono-(2-ethylhexyl)phthalate co-treated with Tretinoin] results in decreased expression of EGR3 mRNA (PMID 36189433)
- [mono-(2-ethylhexyl)phthalate co-treated with Tretinoin] results in decreased expression of EGR4 mRNA (PMID 36189433)
- [mono-(2-ethylhexyl)phthalate co-treated with Tretinoin] results in decreased expression of EHF mRNA (PMID 36189433)
- EHMT2 protein promotes the reaction [Tretinoin results in increased methylation of POU5F1 promoter] (PMID 16415856)
- [bisphenol A co-treated with Tretinoin] results in increased expression of EIF3J1 mRNA (PMID 30951980)
- [bisphenol F co-treated with Tretinoin] results in increased expression of EIF3J1 mRNA (PMID 30951980)
- [bisphenol S co-treated with Tretinoin] results in increased expression of EIF3J1 mRNA (PMID 30951980)
- [mono-(2-ethylhexyl)phthalate co-treated with Tretinoin] results in decreased expression of ELAPOR1 mRNA (PMID 36189433)
- [mono-(2-ethylhexyl)phthalate co-treated with Tretinoin] results in increased expression of ELAVL3 mRNA (PMID 36189433)
- [mono-(2-ethylhexyl)phthalate co-treated with Tretinoin] results in decreased expression of ELF3 mRNA (PMID 36189433)
- [mono-(2-ethylhexyl)phthalate co-treated with Tretinoin] results in decreased expression of ELOVL2 mRNA (PMID 36189433)
- [mono-(2-ethylhexyl)phthalate co-treated with Tretinoin] results in increased expression of ELOVL3 mRNA (PMID 36189433)
- [bisphenol A co-treated with Tretinoin] results in decreased expression of EMILIN1 mRNA (PMID 30951980)
- [bisphenol F co-treated with Tretinoin] results in decreased expression of EMILIN1 mRNA (PMID 30951980)
- [bisphenol S co-treated with Tretinoin] results in decreased expression of EMILIN1 mRNA (PMID 30951980)
- [mono-(2-ethylhexyl)phthalate co-treated with Tretinoin] results in decreased expression of EMILIN3 mRNA (PMID 36189433)
- [bisphenol A co-treated with Tretinoin] results in decreased expression of EMP1 mRNA (PMID 30951980)
- [bisphenol F co-treated with Tretinoin] results in decreased expression of EMP1 mRNA (PMID 30951980)
- [bisphenol S co-treated with Tretinoin] results in decreased expression of EMP1 mRNA (PMID 30951980)
